malic acid
organism not stated, Comparative Toxicogenomics Database, MeSH C030298

Interactions in context:
- ME1 protein results in decreased carboxylation of malic acid (PMID 16865672)
